A KEGG ortholog group

## Functional classification
- KEGG Orthology (KO) > Brite Hierarchies > Protein families: genetic information processing > Ubiquitin system
- Ubiquitin system > Ubiquitin ligases (E3) > Multi subunit Ring-finger type E3 > SCF complex > Target recognizing subunit (F-box)

The ortholog described above: F-box protein 24
KEGG ortholog K10304
Symbol: FBXO24

## Genes in model organisms
- Homo sapiens (human): FBXO24
- Mus musculus (house mouse): Fbxo24
- Rattus norvegicus (rat): Fbxo24

## References
- Chen W et al. The ubiquitin E3 ligase SCF-FBXO24 recognizes deacetylated nucleoside diphosphate kinase A to enhance its degradation. Mol Cell Biol 35:1001-13 (2015) doi:10.1128/MCB.01185-14
